# Pak1 (p21 (RAC1) activated kinase 1)

Organism: Mus musculus
Source: PhosphoSitePlus kinase-substrate dataset
Notation: residue and position, then seven residues on each side, with modifiable residues in lower case

Substrates (12):
- Ajuba (ajuba LIM protein): T172 SRPCSNRtSGISMGY (in vivo and in vitro, human kinase)
- Bad (BCL2-associated agonist of cell death): S112 ETRsRHssyPAGtEE in Bcl-2_BAD (in vitro, human kinase); S136 PFRGRsRsAPPNLWA in Bcl-2_BAD (in vitro, human kinase)
- Dynll1 (dynein light chain LC8-type 1): S88 VAILLFKsG______ in Dynein_light (in vivo and in vitro)
- Flna (filamin, alpha): S2152 TRRRRAPsVANIGsH in Filamin (in vitro); S2152 TRRRRAPsVANIGsH in Filamin (in vivo, human kinase)
- Kiaa1598: S101 NKTLKRIsMLYMAKL (in vivo, human kinase); S249 QNkLKRQsHLLLQSS (in vivo, human kinase)
- Kif2a (kinesin family member 2A): T187 LDYRPLttADPIDEH (in vitro, human kinase); S479 PHtPFRAsKLtQVLR in Kinesin (in vitro, human kinase); S488 LtQVLRDsFIGENSR in Kinesin (in vitro, human kinase); T186 SLDYRPLttADPIDE (in vitro, human kinase)
- Net1 (neuroepithelial cell transforming gene 1): S538 NLRAQRRsCVVPGVM (in vitro, human kinase); S153 TPTkRRssALWSEML (in vitro, human kinase); S152 PTPTkRRssALWSEM (in vivo and in vitro, human kinase)
- Pak1 (p21 (RAC1) activated kinase 1): S21 APPMRNTsTMIGAGS (in vivo); T212 VIEPLPVtPtRDVAt (in vivo, human kinase); S144 SNSKKYMsFTDKSAE (in vivo, human kinase)
- Pgam2 (phosphoglycerate mutase 2): S118 QVkIWRRsFDtPPPP in His_Phos_1 (in vivo and in vitro, human kinase)
- Raf1 (Raf1 proto-oncogene, serine/threonine kinase): S338 RPRGQRDssyyWEIE (in vivo, human kinase)
- Stat5a (signal transducer and activator of transcription 5A): S779 DsLDARLsPPAGLFT (in vivo and in vitro); S779 DsLDARLsPPAGLFT (in vivo, human kinase)
- Tie1 (tyrosine kinase with immunoglobulin-like and EGF-like domains 1): T794 LHRRRTFtYQSGSGE (in vivo, human kinase)
